# 5-Methoxyindoleacetate
KEGG compound C05660
Also called: 5-Methoxyindoleacetic acid

Properties
  Formula: C11H11NO3
  Exact mass: 205.0739
  Mol weight: 205.21

Reactions
  S-Adenosyl-L-methionine + 5-Hydroxyindoleacetate <=> S-Adenosyl-L-homocysteine + 5-Methoxyindoleacetate (R04905, EC 2.1.1.4)

Pathways
  Tryptophan metabolism (map00380)

Cross-references
  CAS: 3471-31-6
  PubChem: 7971
  PDB-CCD: MYI[PDBj]
  NIKKAJI: J139.625K
